A KEGG ortholog group

Name of this ortholog: TM2 domain-containing protein 2
KEGG ortholog K28687
Symbol: TM2D2, amrt

## Genes in model organisms
* Homo sapiens (human): TM2D2
* Drosophila melanogaster (fruit fly): amrt
